Pathway: phospholipid metabolism
Organism: Escherichia coli (strain UTI89 / UPEC)

Class: Lipid metabolism

Member: Phosphate acyltransferase, gene plsX (UTI89_C1215), UniProt Q1RD67, EC 2.3.1.274
  a fatty acyl-[ACP] + phosphate = an acyl phosphate + holo-[ACP] [RHEA:42292]
  Location: Cytoplasm
  Function: Catalyzes the reversible formation of acyl-phosphate (acyl-PO(4)) from acyl-[acyl-carrier-protein] (acyl-ACP). This enzyme utilizes acyl-ACP as fatty acyl donor, but not acyl-CoA.
  Evidence for the pathway: by sequence model
Member: Glycerol-3-phosphate acyltransferase, gene plsY (UTI89_C3495), UniProt Q1R6S2, EC 2.3.1.15, 2.3.1.n5
  sn-glycerol 3-phosphate + an acyl-CoA = a 1-acyl-sn-glycero-3-phosphate + CoA [RHEA:15325]
  a fatty acyl-[ACP] + sn-glycerol 3-phosphate = a 1-acyl-sn-glycero-3-phosphate + holo-[ACP] [RHEA:42300]
  Location: Cell inner membrane; Multi-pass membrane protein
  Evidence for the pathway: by sequence model
